BHMT2 (Homo sapiens): relations recorded in HumanCyc
Pathway Commons derived these pairs by rule from the database's reactions. Any PMIDs belong to those reactions, and may not test the pair.

BHMT2 catalyses a step that precedes the step catalysed by MARS1 [PMID 11714285, 18230605]; MARS2 [PMID 18230605].